Ngp (MGI:MGI:105983)
GO-CAM causal activity model. Organism: Mus musculus.

Other statements:
- Ngp (located in cytoplasmic vesicle (part of neutrophil; part of bone marrow)) [PMID 8749713]